Pathway figure: Bayesian regulatory network and optimal regulatory pathway of p42.3 protein
Paper: p42.3 gene expression in gastric cancer cell and its protein regulatory network analysis. Jianhua Zhang, et al. Theor Biol Med Model. 2012;9:53-53. PMC3559989, F6
Candidate Homo sapiens genes, from OCR of the figure and alias matching: VHL, S100A11, SP1, ROCK1, S100A4, PTEN, RHO
